Quercetin
Naja mossambica, Comparative Toxicogenomics Database, MeSH D011794

Effects on cell and tissue processes:
- Quercetin results in decreased calcium-dependent phospholipase A2 activity, in Venoms (PMID 3218613)
